MNXR205429: reaction in the MetaNetX namespace

Reaction: (S)-carnitine (MNXM1105736) + (11Z,14Z,17Z)-eicosatrienoyl-CoA (MNXM1363913) = (11Z,14Z,17Z)-Icosa-11,14,17-trienoylcarnitine (MNXM1505060) + CoA (MNXM727276)
Mass and charge balanced.
Compounds:
- (S)-carnitine (MNXM1105736; chebi:11060), C7H15NO3, charge 0, SMILES C[N+](C)(C)C[C@@H](O)CC(=O)[O-]
- (11Z,14Z,17Z)-eicosatrienoyl-CoA (MNXM1363913; chebi:74328), C41H64N7O17P3S, charge -4, SMILES CC/C=C\C/C=C\C/C=C\CCCCCCCCCC(=O)SCCNC(=O)CCNC(=O)[C@H](O)C(C)(C)COP(=O)([O-])OP(=O)([O-])OC[C@H]1O[C@@H](N2C=NC3=C2N=CN=C3N)[C@H](O)[C@@H]1OP(=O)([O-])[O-]
- (11Z,14Z,17Z)-Icosa-11,14,17-trienoylcarnitine (MNXM1505060; hmdb:HMDB0241582), C27H47NO4, charge 0, SMILES CCC=CCC=CCC=CCCCCCCCCCC(=O)OC(CC(=O)[O-])C[N+](C)(C)C
- CoA (MNXM727276; chebi:57287), C21H32N7O16P3S, charge -4, SMILES CC(C)(COP(=O)([O-])OP(=O)([O-])OC[C@H]1O[C@@H](N2C=NC3=C2N=CN=C3N)[C@H](O)[C@@H]1OP(=O)([O-])[O-])[C@@H](O)C(=O)NCCC(=O)NCCS

The same reaction in each source database:
- VMH HMR_2733: L-Carnitine + 11Z,14Z,17Z-Eicosatrienoyl Coenzyme A => Coenzyme A + 11Z,14Z,17Z-Eicosatrienoylcarnitine
- VMH HMR_2735: L-Carnitine + 11Z,14Z,17Z-Eicosatrienoyl Coenzyme A => Coenzyme A + 11Z,14Z,17Z-Eicosatrienoylcarnitine
- VMH HMR_2872: L-Carnitine + 11Z,14Z,17Z-Eicosatrienoyl Coenzyme A => Coenzyme A + 11Z,14Z,17Z-Eicosatrienoylcarnitine
